Organism: Corynebacterium diphtheriae (strain ATCC 700971 / NCTC 13129 / Biotype gravis)

Member: 2-succinyl-5-enolpyruvyl-6-hydroxy-3-cyclohexene-1-carboxylate synthase, gene menD (DIP0423), UniProt Q6NJH8, EC 2.2.1.9
  isochorismate + 2-oxoglutarate + H(+) = 5-enolpyruvoyl-6-hydroxy-2-succinyl-cyclohex-3-ene-1-carboxylate + CO2 [RHEA:25593]
  Cofactors: Mg(2+), Mn(2+), thiamine diphosphate
  Function: Catalyzes the thiamine diphosphate-dependent decarboxylation of 2-oxoglutarate and the subsequent addition of the resulting succinic semialdehyde-thiamine pyrophosphate anion to isochorismate to yield 2-succinyl-5-enolpyruvyl-6-hydroxy-3-cyclohexene-1-carboxylate (SEPHCHC).
  Evidence for the pathway: by sequence model

Pathway: menaquinone biosynthesis (quinol/quinone metabolism) in Corynebacterium diphtheriae (strain ATCC 700971 / NCTC 13129 / Biotype gravis).
